MNXR158213: Metabolism (Formation/Degradation) of HisLysVal

Reaction: L-histidine (MNXM1107769) + L-lysine (MNXM1364268) + L-valine (MNXM199) = H(+) (MNXM1) + His-Lys-Val (MNXM744747) + 2 H2O (WATER)
Mass and charge balanced.

The same reaction in each source database:
- BiGG HISLYSVALr (Metabolism (Formation/Degradation) of HisLysVal): L-Histidine + L-Lysine + L-Valine = 2 H2O H2O + Histidyl-Lysyl-Valine
- VMH HISLYSVALr: 2 Water + Histidyl-Lysyl-Valine => L-lysine + L-histidine + L-valine
